Relations of Homo sapiens MIR523 in Comparative Toxicogenomics Database, through Pathway Commons

MIR523 is affected by benzo[a]pyrene [PMID 27901495]; ethanol [PMID 21878650]; progesterone [PMID 22950660].